Imipramine
Cavia porcellus, Comparative Toxicogenomics Database, MeSH D007099

Effects on cell and tissue processes:
- Imipramine results in increased negative regulation of voltage-gated potassium channel activity involved in ventricular cardiac muscle cell action potential repolarization, in Heart (PMID 25822712)
